Pathway figure: RAS Protein in EGFR Signaling Pathway (Source: Medscape General Surgery)
Paper: Evaluating the treatment of metastatic colorectal cancer with monoclonal antibodies. C Popa, et al. J Med Life. 2012 Jun 12;5(2):168-172. PMC3391878, Fig. 1

Caption: The Role of RAS Protein in EGFR Signaling Pathway (Source: Medscape General Surgery)
